MNXR109978: alpha-1,3-mannosyl-glycoprotein 4-beta-N-acetylglucosaminyltransferase

Reaction: UDP + G00020 = G00015 + UDP-N-acetyl-D-glucosamine
Not balanced or not checked.
Compounds:
- UDP (MNXM1102130; keggG:G10619)
- G00020 (MNXM9270; keggG:G00020)
- G00015 (MNXM4136; keggG:G00015)
- UDP-N-acetyl-D-glucosamine (MNXM736712; keggG:G10610)
EC numbers: 2.4.1.145 (alpha-1,3-mannosyl-glycoprotein 4-beta-N-acetylglucosaminyltransferase)

The same reaction in each source database:
- KEGG R05987: UDP-N-acetyl-D-glucosamine + G00015 <=> UDP + G00020
